MNXR136692: Acid:protein ligase (AMP-forming)

Reaction: [Protein]-S-(long-chain-acyl)-L-cysteine + diphosphate + AMP = Acid + ATP + Protein
Not balanced or not checked.
EC numbers: 6.2.1.19 (long-chain-fatty-acid--protein ligase)

The same reaction in each source database:
- ModelSEED rxn11555 (Acid:protein ligase (AMP-forming); R01407): ATP + Protein + Acid = PPi + AMP + Acyl-protein thioester
